Data on one enzyme class from the literature (BRENDA) (part 11 of 11)
Reaction: sedoheptulose 7-phosphate + D-glyceraldehyde 3-phosphate = D-ribose 5-phosphate + D-xylulose 5-phosphate

Organism:
- baker's yeast; Saccharomyces cerevisiae [Kuimov 1989, Meshalkina 1995]

Enzyme: EC 2.2.1.1: transketolase.

References:
[Kuimov 1989] Kuimov, A.N.; Kovina, M.V.; Kochetov, G.A. Inhibition of transketolase by N-acetylimidazole (1989), Biochem. Int., 17, 517-521.
[Meshalkina 1995] Meshalkina, L.E.; Neef, H.; Tjaglo, M.V.; Schellenberger, A.; Kochetov, G.A. The presence of a hydroxyl group at the C-1 atom of the transketolase substrate molecule is necessary for the enzyme to perform the transferase reaction (1995), FEBS Lett., 375, 220-222.